assimilatory sulfate reduction II

Organisms with evidence: Populus trichocarpa, Glycine max, Arabidopsis thaliana, Chlorella sp. (Roon 68), Lemna minor
Source: PlantCyc 17.0

Steps:
1. H+ + sulfate + ATP <=> adenosine 5'-phosphosulfate + pyrophosphate (EC 2.7.7.4; SULFATE-ADENYLYLTRANS-RXN)
   enzyme: sulfate adenylyltransferase [Arabidopsis thaliana], encoded by APS2 (AT1G19920)
   enzyme: ATP sulfurylase [Arabidopsis thaliana], encoded by AT5G43780; located in chloroplast; evidence: PMID 10806350
   enzyme: sulfate adenylyltransferase [Arabidopsis thaliana], encoded by APS1 (AT3G22890); evidence: PMID 8058839. Note: APS1 is primarily recognized for catalyzing the first step in the essential sulfur assimilatory pathway in Arabidopsis thaliana col. However, it has also been shown that over-expression of this enzyme can also lead to increased selenate reduction both in Arabidopsis thaliana col and in Brassica juncea [PMID 9880353, 15941393].
   enzyme: ATP sulfurylase [Arabidopsis thaliana], gene not recorded; located in chloroplast; evidence: PMID 7487067
2. adenosine 5'-phosphosulfate + 2 glutathione => 2 H+ + sulfite + AMP + glutathione disulfide (EC 1.8.4.9; 1.8.4.9-RXN)
   enzyme: APS reductase [Arabidopsis thaliana], encoded by APR3 (AT4G21990); evidence: PMID 8917600. Note: The APR3 encoded APS reductase is most likely located in the plastid as it contains a plastid transit peptide.
   enzyme: APS reductase [Arabidopsis thaliana], encoded by APR1 (AT4G04610); evidence: PMID 8917600. Note: The APR1 encoded APS reductase is most likely located in the plastid as it has a feature plastidial transit peptide.
   enzyme: APS reductase [Arabidopsis thaliana], encoded by APR2 (AT1G62180)
   enzyme: APS reductase [Lemna minor], gene not recorded; evidence: PMID 10625629. Note: APS reductase was purified from Lemna minor to homogeneity. The enzyme was purified based on its "APS sulfotransferase" activity, and proved that APS sulfotransferase was the same enzyme as APS reductase. Characterization of the reaction products of this enzyme proved that the sulfate reduction pathway consisting of thiol-bound intermediates, which was proposed to exist in green plants [PMID 16655178, 16655893, 16656806, 4788946, 398767], was most likely an artifact caused by the presence of oxidized thiols in the reaction medium.
3. sulfite + 6 reduced ferredoxin [iron-sulfur] cluster + 8 H+ => hydrogen sulfide + 6 oxidized ferredoxin [iron-sulfur] cluster + 3 H2O (EC 1.8.7.1; SULFITE-REDUCTASE-FERREDOXIN-RXN)
   enzyme: sulfite reductase [Arabidopsis thaliana], gene not recorded; evidence: PMID 8695637. Note: The Arabidopsis sulfite reductase is most likely located in plastid. The SIR protein has a plastidial transit peptide.

Genes (6): APS2, AT5G43780, APS1, APR3, APR1, APR2

Identifier: SULFMETII-PWY
Pathway class: Assimilatory Sulfate Reduction
References: PMID 12081370, 16684499, 15208336, 11673634, 9380766, 16307301, 11488606, 15020643

Summary:
Plants serve as nutritional sulfur sources for animals. In higher plants, sulfur metabolism starts with sulfate which is acquired from soil by plant roots. The uptake of sulfate into roots and subsequent transport to leaves are mediated by sulfate transporter(s). Sulfate must be reduced before it can be incorporated into organic compounds. The reduction of sulfate to sulfide involves several intermediates. First, sulfur is activated to APS (adenosine 5'-phosphosulfate). Next, the activated form, APS, enters either the reductive sulfate assimilation pathway involving APS reductase and sulfite reductase, or the sulfation pathway involving APS kinase. The sulfation pathway is a minor pathway for sulfate assimilation. Its product PAPS is used as a sulfuryl donor in sulfotransferase reactions where a sulfate group is added to an oxygen moiety to form a sulfate ester bond. One example is the biosynthesis of glucosinolates. In the reductive assimilation pathway, sulfide is incorporated into cysteine, and later into methionine (L-methionine biosynthesis II), which are the two major sulfur-containing organic compounds in plants. Interesting points of the pathway enzymes: OAS thiol-lyase (OAS-TL) and serine acetyltransferase (SAT) can form an enzyme complex and the formation of the complex is thought to play an important role in enzyme regulation. In the complex form, SAT activity is high, whereas OAS-TL activity is low. When the complex dissociates, SAT becomes inactive and OAS-TL is more active. The formation of the complex is regulated by the concentration of OAS (O-acetylserine) and sulfide, where OAS triggers the dissociation of the complex and sulfide counteracts the effect of OAS. When sulfur supply is available, the enzyme complex forms and more OAS accumulate by active SAT. OAS is subsequently converted to cysteine by free, unbound OAS-TL which is in excess supply in the cell. When the plant is under deficient sulfur supply, OAS accumulates as a result. OAS triggers the dissociation of the complex and SAT becomes inactive to ensure no additional OAS is generated. Regulation of the pathway: In addition to the above mentioned enzyme regulation mechanism, sulfate assimilation is developmentally regulated. The highest activities of sulfate assimilation enzymes are found in growing tissues including young leaves and root tips where there is a high demand for cysteine and metionine for protein biosynthesis. The pathway is also regulated by supply of the reductants, glutathione for APS reductase and ferredoxin for sulfite reductase. In photosynthetic leaves, photosynthesis is the ultimate source of electrons. In leaves, the activity of sulfite reductase was shown directly linked to circadian phasing. Gene expression of sulfate assimilation enzymes is also found induced by sulfur deficiency conditions, exposure of plants to heavy metals, and oxidative stress. See more in reviews[PMID 16307301].
